Altered, Action Potential
Key event 698, AOP-Wiki

Level of organisation: Cellular
Cell type: eukaryotic cell
Component: process action potential (GO:0001508), action abnormal
Upstream events: impaired, ion channels; Blockade, L-Type Calcium Channels; Inhibition, sodium channel; Increased Muscarinic Acetylcholine Receptors
Downstream events: Increased, cardiac arrthymia; Prolongation of QT interval; Decrease, Cardiac contractility; Increased delay in heart electrical conduction

Part of:
- Altered ion channel activity leading impaired heart function (AOP 104, as key event)
- Inhibiton of L-Type Calcium Channels leading to heart failure via QT interval prolongation and Torsades de Pointes (TdP) (AOP 552, as key event)
- Inhibition of Voltage-gated sodium channels (Na⁺ channels)  leading to heart failure (AOP 553, as key event)
- Inhibition of acetylcholinesterase (AChE) leading to arrhythmias (AOP 559, as key event)